TGF-beta receptor I-Axin-SMAD3 complex

Organism: Homo sapiens

Subunits
Axin-1 (AXIN1, UniProt O15169). Component of the beta-catenin destruction complex required for regulating CTNNB1 levels through phosphorylation and ubiquitination, and modulating Wnt-signaling. Controls dorsoventral patterning via two opposing effects; down-regulates CTNNB1 to inhibit the Wnt signaling pathway and ventralize embryos, but also dorsalizes embryos by activating a Wnt-independent JNK signaling pathway. In Wnt signaling, probably facilitates the phosphorylation of CTNNB1 and APC by GSK3B. Likely to function as a tumor suppressor. Facilitates the phosphorylation of TP53 by HIPK2 upon ultraviolet irradiation. Enhances TGF-beta signaling by recruiting the RNF111 E3 ubiquitin ligase and promoting the degradation of inhibitory SMAD7. Also component of the AXIN1-HIPK2-TP53 complex which controls cell growth, apoptosis and development.
Mothers against decapentaplegic homolog 3 (SMAD3, UniProt P84022). Receptor-regulated SMAD (R-SMAD) that is an intracellular signal transducer and transcriptional modulator activated by TGF-beta (transforming growth factor) and activin type 1 receptor kinases. Binds the TRE element in the promoter region of many genes that are regulated by TGF-beta and, on formation of the SMAD3/SMAD4 complex, activates transcription. Also can form a SMAD3/SMAD4/JUN/FOS complex at the AP-1/SMAD site to regulate TGF-beta-mediated transcription. Has an inhibitory effect on wound healing probably by modulating both growth and migration of primary keratinocytes and by altering the TGF-mediated chemotaxis of monocytes. This effect on wound healing appears to be hormone-sensitive. Regulator of chondrogenesis and osteogenesis and inhibits early healing of bone fractures. Positively regulates PDPK1 kinase activity by stimulating its dissociation from the 14-3-3 protein YWHAQ which acts as a negative regulator.
TGF-beta receptor type-1 (TGFBR1, UniProt P36897), EC 2.7.11.30. On ligand binding, forms a receptor complex consisting of two type II and two type I transmembrane serine/threonine kinases. Type II receptors phosphorylate and activate type I receptors which autophosphorylate, then bind and activate SMAD transcriptional regulators. Receptor for TGF-beta